RPS12 (Homo sapiens): relations recorded in Comparative Toxicogenomics Database
This database curates links between chemicals and genes. Its gene-to-gene pairs are inferred by rule, often only because both genes are linked to the same chemical, so the cited papers may not show a direct effect.

RPS12 has its expression controlled by FGF2 [PMID 37664457].
RPS12 has its state changed by AQP7 [PMID 11972053, 32406909]; AQP9 [PMID 11972053, 19341753, 32406909]; AS3MT [PMID 28537708, 32406909]; CTSL [PMID 23968587, 32406909]; GSTO1 [PMID 16930657, 32406909]; OGA; PNP [PMID 12928150, 19248796, 32406909]; SLCO1B1 [PMID 16479312, 32406909].
RPS12 is affected by 2,2',4,4'-Tetrabromodiphenyl ether [PMID 31675489]; 2,4,6-tribromophenol [PMID 31675489]; 2,4-dibromophenyl 2,4,6-tribromophenyl ether [PMID 31675489]; 3,3',5,5'-tetrabromobisphenol A [PMID 31675489]; 4,4'-sulfonyldiphenol [PMID 31601247]; Cuprizon [PMID 34122009]; Glucose [PMID 22314686]; all-trans-retinoic acid [PMID 33167477]; alpha phellandrene [PMID 25075043]; arsenite(3-) [PMID 32406909]; benzatropine [PMID 34122009]; bis(2-chloroethyl) sulfide [PMID 12884408]; bisphenol A [PMID 21786754, 25047013, 25181051, 30816183, 30903817, 31601247 and 6 more]; cannabidiol [PMID 34122009]; chloropicrin [PMID 26352163]; dicrotophos [PMID 28302478]; diuron [PMID 35967413]; enzyme inhibitor [PMID 23301498]; hydralazine [PMID 17183730]; ivermectin [PMID 32959892]; methylisothiazolinone [PMID 31629900]; myricetin [PMID 29698783]; okadaic acid [PMID 19397276]; pterostilbene [PMID 24936659]; ribonucleotide.
RPS12 is affected by sodium arsenite [PMID 30528433]; valproic acid [PMID 17183730].
RPS12 is in a complex with G3BP1.